Relations of Homo sapiens (1R,2R,3R)-prephytoene diphosphate(3-) in HumanCyc, through Pathway Commons
Pathway Commons derived these pairs by rule from the database's reactions. Any PMIDs belong to those reactions, and may not test the pair.

(1R,2R,3R)-prephytoene diphosphate(3-) is produced from 2-trans,6-trans,10-trans-geranylgeranyl diphosphate(3-).
(1R,2R,3R)-prephytoene diphosphate(3-) is used to produce 15-cis-phytoene.